Vascular barrier disruption
Key event 2178, AOP-Wiki

Level of organisation: Tissue
Upstream events: increased，Vascular endothelial dysfunction
Downstream events: Increase, Vascular disrupting effects

Part of:
- The AOP framework on ROS-mediated oxidative stress induced vascular disrupting effects (AOP 511, as key event)